# SC-58125
KEGG compound C11705

Properties
* Formula: C17H12F4N2O2S
* Exact mass: 384.0556
* Mol weight: 384.348

Cross-references
* CAS: 162054-19-5
* PubChem: 13870
* ChEBI: 8983
* NIKKAJI: J642.701D
